EC 3.1.21.10: crossover junction endodeoxyribonuclease (part 2 of 2)

Other names: crossover junction endoribonuclease; cruciform-cutting endonuclease; endonuclease RuvC; endonuclease VII; endonuclease X3; endo X3; Hje endonuclease; Holliday junction-cleaving endonuclease; Holliday junction endonuclease CCE1; Holliday junction nuclease; Holliday junction resolvase; Holliday junction-resolving endoribonuclease; resolving enzyme CCE1; RusA endonuclease; RusA Holliday junction resolvase; RuvC endonuclease; SpCCe1 Holliday junction resolvase
Class: Hydrolases (EC 3.-.-.-) > Acting on ester bonds (EC 3.1.-.-) > Endodeoxyribonucleases producing 5'-phosphomonoesters (EC 3.1.21.-)
Reaction catalysed:
- Endonucleolytic cleavage at a junction such as a reciprocal single-stranded crossover between two homologous DNA duplexes (Holliday junction)
Comments:
- The enzyme from Saccharomyces cerevisiae has no endonuclease or exonuclease activity on single-stranded or double-stranded DNA molecules that do not contain Holliday junctions.
- Formerly EC 3.1.22.4.
Cofactors recorded on its proteins: Mg(2+) (691), a divalent metal cation (7), Mn(2+) (5)

- Methanocaldococcus jannaschii (strain ATCC 43067 / DSM 2661 / JAL-1 / JCM 10045 / NBRC 100440) (Methanococcus jannaschii): hjc (Q57920)
- Methanothermobacter thermautotrophicus (strain ATCC 29096 / DSM 1053 / JCM 10044 / NBRC 100330 / Delta H) (Methanobacterium thermoautotrophicum): hjc (O27336)
- Methylibium petroleiphilum (strain ATCC BAA-1232 / LMG 22953 / PM1): ruvC (A2SD05)
- Methylobacillus flagellatus (strain ATCC 51484 / DSM 6875 / VKM B-1610 / KT): ruvC (Q1GYR6)
- Methylobacterium radiotolerans (strain ATCC 27329 / DSM 1819 / JCM 2831 / NBRC 15690 / NCIMB 10815 / 0-1): ruvC (B1LZP2)
- Methylocella silvestris (strain DSM 15510 / CIP 108128 / LMG 27833 / NCIMB 13906 / BL2): ruvC (B8EJI4)
- Methylococcus capsulatus (strain ATCC 33009 / NCIMB 11132 / Bath): ruvC (Q609L2)
- Methylorubrum extorquens (strain CM4 / NCIMB 13688) (Methylobacterium extorquens): ruvC (B7L253)
- Methylorubrum extorquens (strain PA1) (Methylobacterium extorquens): ruvC (A9W1B1)
- Methylorubrum populi (strain ATCC BAA-705 / NCIMB 13946 / BJ001) (Methylobacterium populi): ruvC (B1Z922)
- Moorella thermoacetica (strain ATCC 39073 / JCM 9320): ruvC (Q2RHT5)
- Mycobacterium avium (strain 104): ruvC (A0QIB9)
- Mycobacterium bovis (strain ATCC BAA-935 / AF2122/97): ruvC (P66761), ruvX (P67488)
- Mycobacterium bovis (strain BCG / Pasteur 1173P2): ruvC (A1KLU2), ruvX (A1KLQ2)
- Mycobacterium bovis (strain BCG / Tokyo 172 / ATCC 35737 / TMC 1019): ruvC (C1AF63), ruvX (C1AF23)
- Mycobacterium leprae (strain TN): ruvC (P40834)
- Mycobacterium marinum (strain ATCC BAA-535 / M): ruvC (B2HN61)
- Mycobacterium sp. (strain JLS): ruvC (A3PYW3)
- Mycobacterium sp. (strain KMS): ruvC (A1UFA2)
- Mycobacterium sp. (strain MCS): ruvC (Q1B9R1)
- Mycobacterium tuberculosis (strain ATCC 25177 / H37Ra): ruvC (A5U5U4), ruvX (A5U5Q4)
- Mycobacterium tuberculosis (strain ATCC 25618 / H37Rv): ruvC (P9WGV9), ruvX (P9WGV7)
- Mycobacterium tuberculosis (strain CDC 1551 / Oshkosh): ruvC (P9WGV8), ruvX (P9WGV6)
- Mycobacterium ulcerans (strain Agy99): ruvC (A0PPD1)
- Mycolicibacterium paratuberculosis (strain ATCC BAA-968 / K-10) (Mycobacterium paratuberculosis): ruvC (Q741Q2), ruvX (Q741L2)
- Mycolicibacterium smegmatis (strain ATCC 700084 / mc(2)155) (Mycobacterium smegmatis): ruvC (A0QWH4)
- Mycolicibacterium vanbaalenii (strain DSM 7251 / JCM 13017 / BCRC 16820 / KCTC 9966 / NRRL B-24157 / PYR-1) (Mycobacterium vanbaalenii): ruvC (A1T882)
- Mycoplasmoides genitalium (strain ATCC 33530 / DSM 19775 / NCTC 10195 / G37) (Mycoplasma genitalium): recU (Q49422)
- Mycoplasmopsis pulmonis (strain UAB CTIP) (Mycoplasma pulmonis): recU (Q98RC3)
- Myxococcus xanthus (strain DK1622): ruvC (Q1D2J4)
- Natranaerobius thermophilus (strain ATCC BAA-1301 / DSM 18059 / JW/NM-WN-LF): ruvC (B2A5L6)
- Nautilia profundicola (strain ATCC BAA-1463 / DSM 18972 / AmH): ruvC (B9L734)
- Neisseria gonorrhoeae (strain ATCC 700825 / FA 1090): ruvC (Q5FA76)
- Neisseria meningitidis serogroup A / serotype 4A (strain DSM 15465 / Z2491): ruvC (Q9JTU3)
- Neisseria meningitidis serogroup B (strain ATCC BAA-335 / MC58): ruvC (Q9JYV1)
- Neisseria meningitidis serogroup C (strain 053442): ruvC (A9M0D4)
- Neisseria meningitidis serogroup C / serotype 2a (strain ATCC 700532 / DSM 15464 / FAM18): ruvC (A1KUM5)
- Nitratidesulfovibrio vulgaris (strain ATCC 29579 / DSM 644 / CCUG 34227 / NCIMB 8303 / VKM B-1760 / Hildenborough) (Desulfovibrio vulgaris): ruvC (Q729U1)
- Nitratidesulfovibrio vulgaris (strain DP4) (Desulfovibrio vulgaris): ruvC (A1VC42)
- Nitratiruptor sp. (strain SB155-2): ruvC (A6Q652)
- Nitrobacter hamburgensis (strain DSM 10229 / NCIMB 13809 / X14): ruvC (Q1QHP5)
- Nitrobacter winogradskyi (strain ATCC 25391 / DSM 10237 / CIP 104748 / NCIMB 11846 / Nb-255): ruvC (Q3SP12)
- Nitrosococcus oceani (strain ATCC 19707 / BCRC 17464 / JCM 30415 / NCIMB 11848 / C-107): ruvC (Q3JES5)
- Nitrosomonas europaea (strain ATCC 19718 / CIP 103999 / KCTC 2705 / NBRC 14298): ruvC (Q82XP5)
- Nitrosomonas eutropha (strain DSM 101675 / C91 / Nm57): ruvC (Q0AJA5)
- Nocardia farcinica (strain IFM 10152): ruvC (Q5YTE6)
- Nocardioides sp. (strain ATCC BAA-499 / JS614): ruvC (A1SJA5)
- Nostoc punctiforme (strain ATCC 29133 / PCC 73102): ruvC (B2J4H5)
- Nostoc sp. (strain PCC 7120 / SAG 25.82 / UTEX 2576): ruvC (O52751)
- Novosphingobium aromaticivorans (strain ATCC 700278 / DSM 12444 / CCUG 56034 / CIP 105152 / NBRC 16084 / F199): ruvC (Q2GBA4)
- Oceanobacillus iheyensis (strain DSM 14371 / CIP 107618 / JCM 11309 / KCTC 3954 / HTE831): recU (Q8CXF9)
- Oenococcus oeni (strain ATCC BAA-331 / PSU-1): recU (Q04EX9)
- Oleidesulfovibrio alaskensis (strain ATCC BAA-1058 / DSM 17464 / G20) (Desulfovibrio alaskensis): ruvC (Q30YX5)
- Orientia tsutsugamushi (strain Boryong) (Rickettsia tsutsugamushi): ruvC (A5CES8)
- Orientia tsutsugamushi (strain Ikeda) (Rickettsia tsutsugamushi): ruvC (B3CSI0)
- Paenarthrobacter aurescens (strain TC1): ruvC (A1R726)
- Paraburkholderia phymatum (strain DSM 17167 / CIP 108236 / LMG 21445 / STM815) (Burkholderia phymatum): ruvC (B2JGU2)
- Paraburkholderia phytofirmans (strain DSM 17436 / LMG 22146 / PsJN) (Burkholderia phytofirmans): ruvC (B2SYJ9)
- Paraburkholderia xenovorans (strain LB400): ruvC (Q13UC2)
- Paracidovorax citrulli (strain AAC00-1) (Acidovorax citrulli): ruvC (A1TKE3)
- Paracoccus denitrificans (strain Pd 1222): ruvC (A1AZW4)
- Parafrankia sp. (strain EAN1pec): ruvC (A8KZE8)
- Paramagnetospirillum magneticum (strain ATCC 700264 / AMB-1) (Magnetospirillum magneticum): ruvC (Q2W2A2)
- Parasynechococcus marenigrum (strain WH8102): ruvC (Q7U8A6)
- Parvibaculum lavamentivorans (strain DS-1 / DSM 13023 / NCIMB 13966): ruvC (A7HUZ6)
- Pasteurella multocida (strain Pm70): ruvC (P57894)
- Pectobacterium atrosepticum (strain SCRI 1043 / ATCC BAA-672) (Erwinia carotovora subsp. atroseptica): ruvC (Q6D4A0)
- Pectobacterium carotovorum subsp. carotovorum (strain PC1): ruvC (C6DFF0)
- Pediococcus pentosaceus (strain ATCC 25745 / CCUG 21536 / LMG 10740 / 183-1w): recU (Q03FN2)
- Pelobacter propionicus (strain DSM 2379 / NBRC 103807 / OttBd1): ruvC (A1ASF5)
- Pelodictyon phaeoclathratiforme (strain DSM 5477 / BU-1): ruvC (B4SDW6)
- Pelotomaculum thermopropionicum (strain DSM 13744 / JCM 10971 / SI): ruvC (A5D3F9)
- Petrotoga mobilis (strain DSM 10674 / SJ95): ruvC (A9BIM4)
- Photobacterium profundum (strain SS9): ruvC (Q6LT51)
- Photorhabdus laumondii subsp. laumondii (strain DSM 15139 / CIP 105565 / TT01) (Photorhabdus luminescens subsp. laumondii): ruvC (Q7N549)
- Polaromonas naphthalenivorans (strain CJ2): ruvC (A1VSS8)
- Polaromonas sp. (strain JS666 / ATCC BAA-500): ruvC (Q12EK7)
- Polynucleobacter asymbioticus (strain DSM 18221 / CIP 109841 / QLW-P1DMWA-1) (Polynucleobacter necessarius subsp. asymbioticus): ruvC (A4T026)
- Polynucleobacter necessarius subsp. necessarius (strain STIR1): ruvC (B1XS24)
- Porphyromonas gingivalis (strain ATCC 33277 / DSM 20709 / CIP 103683 / JCM 12257 / NCTC 11834 / 2561): ruvC (B2RJT7)
- Porphyromonas gingivalis (strain ATCC BAA-308 / W83): ruvC (Q7MUZ6)
- Prochlorococcus marinus (strain AS9601): ruvC (A2BRN2)
- Prochlorococcus marinus (strain MIT 9211): ruvC (A9BB56)
- Prochlorococcus marinus (strain MIT 9215): ruvC (A8G5C3)
- Prochlorococcus marinus (strain MIT 9301): ruvC (A3PDF8)
- Prochlorococcus marinus (strain MIT 9303): ruvC (A2C835)
- Prochlorococcus marinus (strain MIT 9312): ruvC (Q31AH1)
- Prochlorococcus marinus (strain MIT 9313): ruvC (Q7V6L9)
- Prochlorococcus marinus (strain MIT 9515): ruvC (A2BX41)
- Prochlorococcus marinus (strain NATL1A): ruvC (A2C3N0)
- Prochlorococcus marinus (strain NATL2A): ruvC (Q46JY8)
- Prochlorococcus marinus (strain SARG / CCMP1375 / SS120): ruvC (Q7VBE8)
- Prochlorococcus marinus subsp. pastoris (strain CCMP1986 / NIES-2087 / MED4): ruvC (Q7V132)
- Prosthecochloris aestuarii (strain DSM 271 / SK 413): ruvC (B4S5F6)
- Proteus mirabilis (strain HI4320): ruvC (B4ETP6)
- Protochlamydia amoebophila (strain UWE25): ruvC (Q6MFA6)
- Pseudarthrobacter chlorophenolicus (strain ATCC 700700 / DSM 12829 / CIP 107037 / JCM 12360 / KCTC 9906 / NCIMB 13794 / A6) (Arthrobacter chlorophenolicus): ruvC (B8H9D8)
- Pseudoalteromonas atlantica (strain T6c / ATCC BAA-1087): ruvC (Q15RN4)
- Pseudoalteromonas translucida (strain TAC 125): ruvC (Q3IIJ0)
- Pseudomonas aeruginosa (strain ATCC 15692 / DSM 22644 / CIP 104116 / JCM 14847 / LMG 12228 / 1C / PRS 101 / PAO1): ruvC (Q51424)
- Pseudomonas aeruginosa (strain LESB58): ruvC (B7UXW7)
- Pseudomonas aeruginosa (strain UCBPP-PA14): ruvC (Q02IC7)
- Pseudomonas entomophila (strain DSM 28517 / CCUG 61470 / CECT 7985 / L48): ruvC (Q1I6E7)
- Pseudomonas fluorescens (strain ATCC BAA-477 / NRRL B-23932 / Pf-5): ruvC (Q4K7D7)
- Pseudomonas fluorescens (strain Pf0-1): ruvC (Q3K7V8)
- Pseudomonas fluorescens (strain SBW25): ruvC (C3JYS9)
- Pseudomonas paraeruginosa (strain DSM 24068 / PA7) (Pseudomonas aeruginosa (strain PA7)): ruvC (A6VA07)
- Pseudomonas putida (strain ATCC 47054 / DSM 6125 / CFBP 8728 / NCIMB 11950 / KT2440): ruvC (Q88NJ2)
- Pseudomonas putida (strain ATCC 700007 / DSM 6899 / JCM 31910 / BCRC 17059 / LMG 24140 / F1): ruvC (A5VZU5)
- Pseudomonas putida (strain GB-1): ruvC (B0KTJ4)
- Pseudomonas putida (strain W619): ruvC (B1JD72)
- Pseudomonas savastanoi pv. phaseolicola (strain 1448A / Race 6) (Pseudomonas syringae pv. phaseolicola (strain 1448A / Race 6)): ruvC (Q48FC3)
- Pseudomonas syringae pv. syringae (strain B728a): ruvC (Q4ZWL3)
- Pseudomonas syringae pv. tomato (strain ATCC BAA-871 / DC3000): ruvC (Q87Y33)
- Pseudothermotoga lettingae (strain ATCC BAA-301 / DSM 14385 / NBRC 107922 / TMO) (Thermotoga lettingae): ruvC (A8F3S6)
- Psychrobacter arcticus (strain DSM 17307 / VKM B-2377 / 273-4): ruvC (Q4FTV0)
- Psychrobacter cryohalolentis (strain ATCC BAA-1226 / DSM 17306 / VKM B-2378 / K5): ruvC (Q1QCZ9)
- Psychrobacter sp. (strain PRwf-1): ruvC (A5WFD7)
- Psychromonas ingrahamii (strain DSM 17664 / CCUG 51855 / 37): ruvC (A1SSV3)
- Pyrococcus furiosus (strain ATCC 43587 / DSM 3638 / JCM 8422 / Vc1): hjc (E7FHX4)
- Ralstonia nicotianae (strain ATCC BAA-1114 / GMI1000) (Ralstonia solanacearum): ruvC (Q8Y233)
- Ralstonia pickettii (strain 12J): ruvC (B2UFL4)
- Renibacterium salmoninarum (strain ATCC 33209 / DSM 20767 / JCM 11484 / NBRC 15589 / NCIMB 2235): ruvC (A9WSE6)
- Rhizobium etli (strain ATCC 51251 / DSM 11541 / JCM 21823 / NBRC 15573 / CFN 42): ruvC (Q2K4K2)
- Rhizobium etli (strain CIAT 652): ruvC (B3PYZ1)
- Rhizobium johnstonii (strain DSM 114642 / LMG 32736 / 3841) (Rhizobium leguminosarum bv. viciae): ruvC (Q1MC56)
- Rhizobium leguminosarum bv. trifolii (strain WSM2304): ruvC (B5ZP76)
- Rhizobium meliloti (strain 1021) (Ensifer meliloti) (Sinorhizobium meliloti): ruvC (Q92M90)
- Rhizobium rhizogenes (strain K84 / ATCC BAA-868) (Agrobacterium radiobacter): ruvC (B9J9J2)
- Rhizorhabdus wittichii (strain DSM 6014 / CCUG 31198 / JCM 15750 / NBRC 105917 / EY 4224 / RW1) (Sphingomonas wittichii): ruvC (A5V884)
- Rhodococcus erythropolis (strain PR4 / NBRC 100887): ruvC (C0ZZ46)
- Rhodococcus jostii (strain RHA1): ruvC (Q0S1C8)
- Rhodococcus opacus (strain B4): ruvC (C1B4C9)
- Rhodopirellula baltica (strain DSM 10527 / NCIMB 13988 / SH1): ruvC (Q7US71)
- Rhodopseudomonas palustris (strain ATCC BAA-98 / CGA009): ruvC (Q6NAT1)
- Rhodopseudomonas palustris (strain BisA53): ruvC (Q07H95)
- Rhodopseudomonas palustris (strain BisB18): ruvC (Q20X08)
- Rhodopseudomonas palustris (strain TIE-1): ruvC (B3QHS1)
- Rhodospirillum rubrum (strain ATCC 11170 / ATH 1.1.1 / DSM 467 / LMG 4362 / NCIMB 8255 / S1): ruvC (Q2RVF7)
- Rickettsia africae (strain ESF-5): ruvC (C3PMF5)
- Rickettsia akari (strain Hartford): ruvC (A8GM81)
- Rickettsia bellii (strain OSU 85-389): ruvC (A8GUZ9)
- Rickettsia bellii (strain RML369-C): ruvC (Q1RHA5)
- Rickettsia conorii (strain ATCC VR-613 / Malish 7): ruvC (Q92JA8)
- Rickettsia felis (strain ATCC VR-1525 / URRWXCal2) (Rickettsia azadi): ruvC (Q4UKB1)
- Rickettsia massiliae (strain Mtu5): ruvC (A8F0M4)
- Rickettsia peacockii (strain Rustic): ruvC (C4K1R1)
- Rickettsia prowazekii (strain Madrid E): ruvC (Q9ZE29)
- Rickettsia rickettsii (strain Iowa): ruvC (B0BW86)
- Rickettsia rickettsii (strain Sheila Smith): ruvC (A8GQU0)
- Rickettsia typhi (strain ATCC VR-144 / Wilmington): ruvC (Q68XY7)
- Roseiflexus sp. (strain RS-1): ruvC (A5V1E5)
- Rubrobacter xylanophilus (strain DSM 9941 / JCM 11954 / NBRC 16129 / PRD-1): ruvC (Q1AWE2)
- Ruegeria pomeroyi (strain ATCC 700808 / DSM 15171 / DSS-3) (Silicibacter pomeroyi): ruvC (Q5LNT6)
- Ruminiclostridium cellulolyticum (strain ATCC 35319 / DSM 5812 / JCM 6584 / H10) (Clostridium cellulolyticum): ruvC (B8I1A2)
- Saccharolobus islandicus (strain REY15A) (Sulfolobus islandicus): hjc (F0NID3), hje (F0NEL5)
- Saccharolobus solfataricus (strain ATCC 35092 / DSM 1617 / JCM 11322 / P2) (Sulfolobus solfataricus): hjc (Q7LXU0), hje (Q97YX6)
- Saccharomyces cerevisiae (strain ATCC 204508 / S288c) (Baker's yeast): CCE1 (Q03702)
- Saccharophagus degradans (strain 2-40 / ATCC 43961 / DSM 17024): ruvC (Q21HN4)
- Saccharopolyspora erythraea (strain ATCC 11635 / DSM 40517 / JCM 4748 / NBRC 13426 / NCIMB 8594 / NRRL 2338): ruvC (A4FBA6)
- Salinibacter ruber (strain DSM 13855 / M31): ruvC (Q2RZ65)
- Salinispora arenicola (strain CNS-205): ruvC (A8LXW7)
- Salmonella agona (strain SL483): ruvC (B5F3J2)
- Salmonella arizonae (strain ATCC BAA-731 / CDC346-86 / RSK2980): ruvC (A9MND5)
- Salmonella choleraesuis (strain SC-B67): ruvC (Q57N99)
- Salmonella dublin (strain CT_02021853): ruvC (B5FSN3)
- Salmonella enteritidis PT4 (strain P125109): ruvC (B5R1V5)
- Salmonella gallinarum (strain 287/91 / NCTC 13346): ruvC (B5R8D9)
- Salmonella heidelberg (strain SL476): ruvC (B4T7Z6)
- Salmonella newport (strain SL254): ruvC (B4SVE8)
- Salmonella paratyphi A (strain AKU_12601): ruvC (B5BH57)
- Salmonella paratyphi A (strain ATCC 9150 / SARB42): ruvC (Q5PN00)
- Salmonella paratyphi B (strain ATCC BAA-1250 / SPB7): ruvC (A9MUC2)
- Salmonella paratyphi C (strain RKS4594): ruvC (C0Q2F1)
- Salmonella schwarzengrund (strain CVM19633): ruvC (B4TYS1)
- Salmonella typhi: ruvC (P66763)
- Salmonella typhimurium (strain LT2 / SGSC1412 / ATCC 700720): ruvC (P66762)
- Schizosaccharomyces pombe (strain 972 / ATCC 24843) (Fission yeast): cce1 (Q10423), eme1 (Q9C103)
- Serratia proteamaculans (strain 568): ruvC (A8GFI9)
- Shewanella amazonensis (strain ATCC BAA-1098 / SB2B): ruvC (A1S6P0)
- Shewanella baltica (strain OS155 / ATCC BAA-1091): ruvC (A3D479)
- Shewanella baltica (strain OS185): ruvC (A6WNQ4)
- Shewanella baltica (strain OS195): ruvC (A9L3H9)
- Shewanella baltica (strain OS223): ruvC (B8EA73)
- Shewanella denitrificans (strain OS217 / ATCC BAA-1090 / DSM 15013): ruvC (Q12N08)
- Shewanella frigidimarina (strain NCIMB 400): ruvC (Q081N7)
- Shewanella halifaxensis (strain HAW-EB4): ruvC (B0TSA5)
- Shewanella loihica (strain ATCC BAA-1088 / PV-4): ruvC (A3QEP5)
- Shewanella oneidensis (strain ATCC 700550 / JCM 31522 / CIP 106686 / LMG 19005 / NCIMB 14063 / MR-1): ruvC (Q8EEF1)
- Shewanella pealeana (strain ATCC 700345 / ANG-SQ1): ruvC (A8H547)
- Shewanella piezotolerans (strain WP3 / JCM 13877): ruvC (B8CNX9)
- Shewanella putrefaciens (strain CN-32 / ATCC BAA-453): ruvC (A4Y6S7)
- Shewanella sediminis (strain HAW-EB3): ruvC (A8FUW8)
- Shewanella sp. (strain ANA-3): ruvC (A0KWL7)
- Shewanella sp. (strain MR-4): ruvC (Q0HIZ3)
- Shewanella sp. (strain MR-7): ruvC (Q0HUY9)
- Shewanella sp. (strain W3-18-1): ruvC (A1RJQ4)
- Shewanella woodyi (strain ATCC 51908 / MS32): ruvC (B1KHG5)
- Shigella boydii serotype 18 (strain CDC 3083-94 / BS512): ruvC (B2TXL5)
- Shigella boydii serotype 4 (strain Sb227): ruvC (Q322D7)
- Shigella dysenteriae serotype 1 (strain Sd197): ruvC (Q32H98)
- Shigella flexneri: ruvC (Q7UAE7)
- Shigella flexneri serotype 5b (strain 8401): ruvC (Q0T3U3)
- Shigella sonnei (strain Ss046): rusA (Q3YZH8), ruvC (Q3Z2M1)
- Shouchella clausii (strain KSM-K16) (Alkalihalobacillus clausii): recU (Q5WGB6)
- Sinorhizobium fredii (strain NBRC 101917 / NGR234): ruvC (C3MIH7)
- Sinorhizobium medicae (strain WSM419) (Ensifer medicae): ruvC (A6UCT9)
- Sodalis glossinidius (strain morsitans): ruvC (Q2NTJ0)
- Solibacter usitatus (strain Ellin6076): ruvC (Q01TY0)
- Solidesulfovibrio magneticus (strain ATCC 700980 / DSM 13731 / RS-1) (Desulfovibrio magneticus): ruvC (C4XIK0)
- Sorangium cellulosum (strain So ce56) (Polyangium cellulosum (strain So ce56)): ruvC (A9FR00)
- Sphingopyxis alaskensis (strain DSM 13593 / LMG 18877 / RB2256) (Sphingomonas alaskensis): ruvC (Q1GWB3)
- Staphylococcus aureus: recU (Q8GN53)
- Staphylococcus aureus (strain COL): recU (P68815)
- Staphylococcus aureus (strain JH1): recU (A6U1R8)
- Staphylococcus aureus (strain JH9): recU (A5ISX9)
- Staphylococcus aureus (strain MRSA252): recU (Q6GGW0)
- Staphylococcus aureus (strain MSSA476): recU (Q6G9B3)
- Staphylococcus aureus (strain MW2): recU (P68818)
- Staphylococcus aureus (strain Mu3 / ATCC 700698): recU (A7X2E3)
- Staphylococcus aureus (strain Mu50 / ATCC 700699): recU (P68816)
- Staphylococcus aureus (strain N315): recU (P68817)
- Staphylococcus aureus (strain USA300 / TCH1516): recU (A8Z429)
- Staphylococcus aureus (strain USA300): recU (Q2FGZ1)
- Staphylococcus aureus (strain bovine RF122 / ET3-1): recU (Q2YY57)
- Staphylococcus carnosus (strain TM300): recU (B9DNW3)
- Staphylococcus epidermidis (strain ATCC 12228 / FDA PCI 1200): recU (Q8CP75)
- Staphylococcus epidermidis (strain ATCC 35984 / DSM 28319 / BCRC 17069 / CCUG 31568 / BM 3577 / RP62A): recU (Q5HP94)
- Staphylococcus saprophyticus subsp. saprophyticus (strain ATCC 15305 / DSM 20229 / NCIMB 8711 / NCTC 7292 / S-41): recU (Q49XQ5)
- Stenotrophomonas maltophilia (strain K279a): ruvC (B2FRN7)
- Stenotrophomonas maltophilia (strain R551-3): ruvC (B4ST35)
- Streptococcus agalactiae serotype III (strain NEM316): recU (Q8E768)
- Streptococcus agalactiae serotype Ia (strain ATCC 27591 / A909 / CDC SS700): recU (Q3K380)
- Streptococcus agalactiae serotype V (strain ATCC BAA-611 / 2603 V/R): recU (Q8E1Q4)
- Streptococcus equi subsp. equi (strain 4047): recU (C0M792)
- Streptococcus equi subsp. zooepidemicus (strain H70): recU (C0MGX4)
- Streptococcus equi subsp. zooepidemicus (strain MGCS10565): recU (B4U4I6)
- Streptococcus gordonii (strain Challis / ATCC 35105 / BCRC 15272 / CH1 / DL1 / V288): recU (A8AVU3)
- Streptococcus mutans serotype c (strain ATCC 700610 / UA159): recU (Q8DVL3)
- Streptococcus oralis: recU (Q00579)
- Streptococcus pneumoniae (strain 70585): recU (C1CBF0)
- Streptococcus pneumoniae (strain ATCC 700669 / Spain 23F-1): recU (B8ZL82)
- Streptococcus pneumoniae (strain ATCC BAA-255 / R6): recU (P0A456)
- Streptococcus pneumoniae (strain CGSP14): recU (B2ILR2)
- Streptococcus pneumoniae (strain Hungary19A-6): recU (B1I9H0)
- Streptococcus pneumoniae (strain JJA): recU (C1CCD5)
- Streptococcus pneumoniae (strain P1031): recU (C1CIN1)
- Streptococcus pneumoniae (strain Taiwan19F-14): recU (C1CPN7)
- Streptococcus pneumoniae serotype 19F (strain G54): recU (B5E7B0)
- Streptococcus pneumoniae serotype 2 (strain D39 / NCTC 7466): recU (Q04M97)
- Streptococcus pneumoniae serotype 4 (strain ATCC BAA-334 / TIGR4): recU (P0A455)
- Streptococcus pyogenes serotype M1: recU (Q99YL2)
- Streptococcus pyogenes serotype M12 (strain MGAS2096): recU (Q1JAI0)
- Streptococcus pyogenes serotype M12 (strain MGAS9429): recU (Q1JKN2)
- Streptococcus pyogenes serotype M18 (strain MGAS8232): recU (P65998)
- Streptococcus pyogenes serotype M2 (strain MGAS10270): recU (Q1JFM3)
- Streptococcus pyogenes serotype M28 (strain MGAS6180): recU (Q48S05)
- Streptococcus pyogenes serotype M3 (strain ATCC BAA-595 / MGAS315): recU (P0DD90)
- Streptococcus pyogenes serotype M3 (strain SSI-1): recU (P0DD91)
- Streptococcus pyogenes serotype M4 (strain MGAS10750): recU (Q1J5H3)
- Streptococcus pyogenes serotype M49 (strain NZ131): recU (B5XMJ9)
- Streptococcus pyogenes serotype M5 (strain Manfredo): recU (A2RD54)
- Streptococcus pyogenes serotype M6 (strain ATCC BAA-946 / MGAS10394): recU (Q5XAM8)
- Streptococcus sanguinis (strain SK36): recU (A3CPY5)
- Streptococcus suis (strain 05ZYH33): recU (A4VTE3)
- Streptococcus suis (strain 98HAH33): recU (A4VZM0)
- Streptococcus thermophilus (strain ATCC BAA-250 / LMG 18311): recU (Q5M648)
- Streptococcus thermophilus (strain ATCC BAA-491 / LMD-9): recU (Q03MI3)
- Streptococcus thermophilus (strain CNRZ 1066): recU (Q5M1K7)
- Streptococcus uberis (strain ATCC BAA-854 / 0140J): recU (B9DV63)
- Streptomyces avermitilis (strain ATCC 31267 / DSM 46492 / JCM 5070 / NBRC 14893 / NCIMB 12804 / NRRL 8165 / MA-4680): ruvC (Q820F5)
- Streptomyces coelicolor (strain ATCC BAA-471 / A3(2) / M145): ruvC (Q9L289)
- Streptomyces griseus subsp. griseus (strain JCM 4626 / CBS 651.72 / NBRC 13350 / KCC S-0626 / ISP 5235): ruvC (B1W3G2)
- Stutzerimonas stutzeri (strain A1501) (Pseudomonas stutzeri): ruvC (A4VNA5)
- Sulfolobus acidocaldarius (strain ATCC 33909 / DSM 639 / JCM 8929 / NBRC 15157 / NCIMB 11770): hjc (Q4J8L0), hje (Q4J834)
- Sulfolobus islandicus rod-shaped virus 1 (SIRV-1) (Sulfolobus virus SIRV-1): hjc (Q98VP9)
- Sulfurimonas denitrificans (strain ATCC 33889 / DSM 1251) (Thiomicrospira denitrificans (strain ATCC 33889 / DSM 1251)): ruvC (Q30NQ3)
- Sulfurisphaera tokodaii (strain DSM 16993 / JCM 10545 / NBRC 100140 / 7) (Sulfolobus tokodaii): hjc (F9VND5)
- Sulfurovum sp. (strain NBC37-1): ruvC (A6QD40)
- Symbiobacterium thermophilum (strain DSM 24528 / JCM 14929 / IAM 14863 / T): ruvC (Q67Q99)
- Synechococcus elongatus (strain ATCC 33912 / PCC 7942 / FACHB-805) (Anacystis nidulans R2): ruvC (Q31Q39)
- Synechococcus sp. (strain ATCC 27144 / PCC 6301 / SAUG 1402/1) (Anacystis nidulans): ruvC (Q5N440)
- Synechococcus sp. (strain CC9311): ruvC (Q0IBJ8)
- Synechococcus sp. (strain CC9605): ruvC (Q3AI88)
- Synechococcus sp. (strain CC9902): ruvC (Q3AYZ7)
- Synechococcus sp. (strain JA-2-3B'a(2-13)) (Cyanobacteria bacterium Yellowstone B-Prime): ruvC (Q2JP15)
- Synechococcus sp. (strain RCC307): ruvC (A5GRX2)
- Synechococcus sp. (strain WH7803): ruvC (A5GM62)
- Synechocystis sp. (strain ATCC 27184 / PCC 6803 / Kazusa): ruvC (Q55506)
- Syntrophomonas wolfei subsp. wolfei (strain DSM 2245B / Goettingen): ruvC (Q0AX14)
- Syntrophotalea carbinolica (strain DSM 2380 / NBRC 103641 / GraBd1) (Pelobacter carbinolicus): ruvC (Q3A232)
- Teredinibacter turnerae (strain ATCC 39867 / T7901): ruvC (C5BQT6)
- Thermobifida fusca (strain YX): ruvC (Q47N41)
- Thermococcus kodakarensis (strain ATCC BAA-918 / JCM 12380 / KOD1) (Pyrococcus kodakaraensis (strain KOD1)): hjc (Q5JGD9)
- Thermodesulfovibrio yellowstonii (strain ATCC 51303 / DSM 11347 / YP87): ruvC (B5YJT8)
- Thermomicrobium roseum (strain ATCC 27502 / DSM 5159 / P-2): ruvC (B9KZ87)
- Thermosipho africanus (strain TCF52B): ruvC (B7ICN6)
- Thermosipho melanesiensis (strain DSM 12029 / CIP 104789 / BI429): ruvC (A6LLU8)
- Thermosynechococcus vestitus (strain NIES-2133 / IAM M-273 / BP-1): ruvC (Q8DJT5)
- Thermotoga maritima (strain ATCC 43589 / DSM 3109 / JCM 10099 / NBRC 100826 / MSB8): ruvC (Q9WZ45)
- Thermotoga petrophila (strain ATCC BAA-488 / DSM 13995 / JCM 10881 / RKU-1): ruvC (A5IJJ9)
- Thermotoga sp. (strain RQ2): ruvC (B1L8R9)
- Thermus thermophilus (strain ATCC 27634 / DSM 579 / HB8): ruvC (Q5SJC4)
- Thermus thermophilus (strain ATCC BAA-163 / DSM 7039 / HB27): ruvC (Q72JP3)
- Thiobacillus denitrificans (strain ATCC 25259 / T1): ruvC (Q3SGT0)
- Tolumonas auensis (strain DSM 9187 / NBRC 110442 / TA 4): ruvC (C4LBN2)
- Treponema denticola (strain ATCC 35405 / DSM 14222 / CIP 103919 / JCM 8153 / KCTC 15104): ruvC (Q73LJ8)
- Treponema pallidum (strain DSM 117211 / Nichols): ruvC (O83530)
- Treponema pallidum subsp. pallidum (strain SS14): ruvC (B2S3B1)
- Trichlorobacter lovleyi (strain ATCC BAA-1151 / DSM 17278 / SZ) (Geobacter lovleyi): ruvC (B3E789)
- Trichodesmium erythraeum (strain IMS101): ruvC (Q10YI3)
- Trichormus variabilis (strain ATCC 29413 / PCC 7937) (Anabaena variabilis): ruvC (Q3MGZ5)
- Ureaplasma parvum serovar 3 (strain ATCC 700970): recU (Q9PQJ4)
- Variovorax paradoxus (strain S110): ruvC (C5CNG5)
- Verminephrobacter eiseniae (strain EF01-2): ruvC (A1WM26)
- Vibrio atlanticus (strain LGP32) (Vibrio splendidus (strain Mel32)): ruvC (B7VMI1)
- Vibrio campbellii (strain ATCC BAA-1116): ruvC (A7N1J2)
- Vibrio cholerae serotype O1 (strain ATCC 39315 / El Tor Inaba N16961): ruvC (Q9KR00)
- Vibrio cholerae serotype O1 (strain ATCC 39541 / Classical Ogawa 395 / O395): ruvC (A5F762)
- Vibrio cholerae serotype O1 (strain M66-2): ruvC (C3LNF0)
- Vibrio parahaemolyticus serotype O3:K6 (strain RIMD 2210633): ruvC (Q87QV1)
- Vibrio vulnificus (strain CMCP6): ruvC (Q8DAN6)
- Vibrio vulnificus (strain YJ016): ruvC (Q7MJ75)
- Wigglesworthia glossinidia brevipalpis: ruvC (Q8D387)
- Wolbachia pipientis subsp. Culex pipiens (strain wPip): ruvC (B3CN07)
- Wolbachia pipientis wMel: ruvC (Q73IL5)
- Wolbachia sp. subsp. Brugia malayi (strain TRS): ruvC (Q5GRT9)
- Wolbachia sp. subsp. Drosophila simulans (strain wRi): ruvC (C0R5C3)
- Wolinella succinogenes (strain ATCC 29543 / DSM 1740 / CCUG 13145 / JCM 31913 / LMG 7466 / NCTC 11488 / FDC 602W) (Vibrio succinogenes): ruvC (Q7M7L1)
- Xanthobacter versatilis: ruvC (A7IJV2)
- Xanthomonas campestris pv. campestris (strain 8004): ruvC (Q4UXM1)
- Xanthomonas campestris pv. campestris (strain ATCC 33913 / DSM 3586 / NCPPB 528 / LMG 568 / P 25): ruvC (Q8P6E4)
- Xanthomonas campestris pv. campestris (strain B100): ruvC (B0RPY3)
- Xanthomonas citri pv. citri (strain 306): ruvC (Q8PHU9)
- Xanthomonas euvesicatoria pv. vesicatoria (strain 85-10) (Xanthomonas campestris pv. vesicatoria): ruvC (Q3BQF1)
- Xanthomonas oryzae pv. oryzae (strain KACC10331 / KXO85): ruvC (Q5H2A7)
- Xanthomonas oryzae pv. oryzae (strain MAFF 311018): ruvC (Q2P578)
- Xanthomonas oryzae pv. oryzae (strain PXO99A): ruvC (B2STK3)
- Xylella fastidiosa (strain 9a5c): ruvC (Q9PC76)
- Xylella fastidiosa (strain Temecula1 / ATCC 700964): ruvC (Q87D03)
- Yersinia enterocolitica serotype O:8 / biotype 1B (strain NCTC 13174 / 8081): ruvC (A1JRK2)
- Yersinia pestis: ruvC (Q8ZEU7)
- Yersinia pestis (strain Pestoides F): ruvC (A4TJK2)
- Yersinia pestis bv. Antiqua (strain Angola): ruvC (A9QYX5)
- Yersinia pestis bv. Antiqua (strain Antiqua): ruvC (Q1C817)
- Yersinia pestis bv. Antiqua (strain Nepal516): ruvC (Q1CJG7)
- Yersinia pseudotuberculosis serotype I (strain IP32953): ruvC (Q66AU1)
- Yersinia pseudotuberculosis serotype IB (strain PB1/+): ruvC (B2K322)
- Yersinia pseudotuberculosis serotype O:1b (strain IP 31758): ruvC (A7FIC7)
- Yersinia pseudotuberculosis serotype O:3 (strain YPIII): ruvC (B1JLL2)
- Zymomonas mobilis subsp. mobilis (strain ATCC 31821 / ZM4 / CP4): ruvC (Q5NR76)
